3'-phosphoadenylyl-sulfate:cholesterol sulfotransferase
KEGG reaction R08977

Equation:
Cholesterol + 3'-Phosphoadenylyl sulfate <=> Cholesterol sulfate + Adenosine 3',5'-bisphosphate

Compounds:
3'-Phosphoadenylyl sulfate (C00053, C10H15N5O13P2S)
Adenosine 3',5'-bisphosphate (C00054, C10H15N5O10P2)
Cholesterol (C00187, C27H46O)
Cholesterol sulfate (C18043, C27H46O4S)

Substrate-product pairs:
3'-Phosphoadenylyl sulfate / Adenosine 3',5'-bisphosphate (RC00007)
Cholesterol / Cholesterol sulfate (RC00231)

Pathways:
Steroid hormone biosynthesis (map00140)
Metabolic pathways (map01100)

Enzymes:
bile-salt sulfotransferase (EC 2.8.2.14)
alcohol sulfotransferase (EC 2.8.2.2)

Orthologs:
alcohol sulfotransferase (SULT2B, K01015): human SULT2B1

Comment:
3-hydroxysteroid sulfotransferase
